alpha-3',4'-anhydrovinblastine radical (cpd48295) in ModelSEED biochemistry

formula C46H57N4O8, charge 3, mass 792.97; SMILES CCC1=C[C@H]2CN(CCc3c([nH]c4ccccc34)[C@@](C(=O)OC)([C+]3C=C4C(=CC3=[O+]C)N(C)[C@H]3[C@@](O)(C(=O)OC)[C@H](OC(C)=O)[C@]5(CC)C=CC[NH+]6CC[C@]43[C@@H]65)C2)C1; InChIKey PVLUNCFMFFOPIJ-DOVUUNBWSA-O

MetaCyc CPD-21576

Formed in:
- H2O2 + 2 H+ + Vindoline + Catharanthine => 2 H2O + alpha-3',4'-anhydrovinblastine radical (rxn58450)
Consumed in:
- Donor-H2 + alpha-3',4'-anhydrovinblastine radical <=> Acceptor + alpha-3',4'-anhydrovinblastine (rxn59849)